Data on one enzyme class from the literature (BRENDA)

Reaction and mechanism:
- a gamma-linolenoyl-[glycerolipid] + 2 ferrocytochrome b5 + O2 + 2 H+ = an alpha-parinaroyl-[glycerolipid] + 2 ferricytochrome b5 + 2 H2O ((2)); Momordica charantia [Cahoon 1999]
- a linoleoyl-[glycerolipid] + 2 ferrocytochrome b5 + O2 + 2 H+ = an alpha-eleostearoyl-[glycerolipid] + 2 ferricytochrome b5 + 2 H2O ((1)); Momordica charantia [Cahoon 1999]

Natural substrates and products:
- linoleic acid serves as a precursor for punicic acid synthesis by the enzyme; Punica granatum [Mietkiewska 2014]
- the FADX group enzymes have no detectable DELTA12 FAD activity but instead catalyze cis-DELTA13 desaturation of stearolic acid; Exocarpos cupressiformis, Santalum acuminatum [Okada 2013]
- a gamma-linolenoyl-[glycerolipid] + 2 ferrocytochrome b5 + O2 + 2 H+ -> an alpha-parinaroyl-[glycerolipid] + 2 ferricytochrome b5 + 2 H2O (product: alpha-parinarate = (9Z,11E,13E,15Z)-octadeca-9,11,13,15-tetraenoate); Momordica charantia, Impatiens balsamina [Cahoon 1999]
- a gamma-linolenoyl-[glycerolipid] + 2 ferrocytochrome b5 + O2 + 2 H+ -> an alpha-parinaroyl-[glycerolipid] + 2 ferricytochrome b5 + 2 H2O (the enzyme is involved in the biosynthetic pathway of eleostearic acid; product: alpha-parinarate = (9Z,11E,13E,15Z)-octadeca-9,11,13,15-tetraenoate); Vernicia fordii [Dyer 2002]
- a linoleoyl-[glycerolipid] + 2 ferrocytochrome b5 + O2 + 2 H+ -> an alpha-eleostearoyl-[glycerolipid] + 2 ferricytochrome b5 + 2 H2O; Vernicia fordii [Dyer 2002]
- a linoleoyl-[glycerolipid] + 2 ferrocytochrome b5 + O2 + 2 H+ -> an alpha-eleostearoyl-[glycerolipid] + 2 ferricytochrome b5 + 2 H2O (product: alpha-eleostearate = (9Z,11E,13E)-octadeca-9,11,13-trienoate); Momordica charantia, Impatiens balsamina [Cahoon 1999]
- a linoleoyl-[glycerolipid] + 2 ferrocytochrome b5 + O2 + 2 H+ -> an alpha-eleostearoyl-[glycerolipid] + 2 ferricytochrome b5 + 2 H2O (the enzyme is involved in the biosynthetic pathway of eleostearic acid; product: alpha-eleostearate = (9Z,11E,13E)-octadeca-9,11,13-trienoate); Vernicia fordii [Dyer 2002]

Substrates and products:
- a bifunctional enzyme also exhibiting the activity of EC 1.14.19.34; Vernicia fordii [Dyer 2002]
- the enzyme catalyzes the conversion of the DELTA12-double bond of linoleic acid (18:2DELTA9cis,12cis) into conjugated DELTA11trans and DELTA13cis-double bonds; Punica granatum [Mietkiewska 2014]
- the enzyme is capable of generating a variety of alternative conjugated and 12-desaturated fatty acid products in yeast cells cultured in the presence of exogenously supplied fatty acid substrates; Vernicia fordii [Dyer 2002]
- the wild-type enzyme produces predominantly conjugated alpha-eleostearic acid and little punicic acid from its substrate linoleic acid. The helix 2 and the first histidine box are a determinant of conjugase product partitioning into alpha-punicic acid ((9Z,11E,13E,15Z)-octadeca-9,11,13,15-tetraenoate) or alpha-eleostearic acid ((9Z,11E,13E)-octadeca-9,11,13-trienoate), sequence comparisons, overview. Residues 111 and 115 of the enzyme exhibit an interactive effect in punicic acid formation; Momordica charantia [Rawat 2012]
- (6Z,9Z,12Z)-octadeca-6,9,12-trienoate + 2 ferrocytochrome b5 + O2 + 2 H+ -> (6Z,9Z,11E,13E)-octadeca-6,9,11,13-tetraenoate + 2 ferricytochrome b5 + 2 H2O; Vernicia fordii [Dyer 2002]
- (9Z)-hexadecenoate + 2 ferrocytochrome b5 + O2 + 2 H+ -> (9Z,12E)-hexadeca-9,12-dienoate + 2 ferricytochrome b5 + 2 H2O; Vernicia fordii [Dyer 2002]
- (9Z)-octadecenoate + 2 ferrocytochrome b5 + O2 + 2 H+ -> (9Z,12E)-octadeca-9,12-dienoate + 2 ferricytochrome b5 + 2 H2O; Vernicia fordii [Dyer 2002]
- a gamma-linolenoyl-[glycerolipid] + 2 ferrocytochrome b5 + O2 + 2 H+ -> an alpha-parinaroyl-[glycerolipid] + 2 ferricytochrome b5 + 2 H2O (product: alpha-parinarate = (9Z,11E,13E,15Z)-octadeca-9,11,13,15-tetraenoate); Vernicia fordii [Dyer 2002]
- a linoleoyl-[glycerolipid] + 2 ferrocytochrome b5 + O2 + 2 H+ -> an alpha-eleostearoyl-[glycerolipid] + 2 ferricytochrome b5 + 2 H2O (product: alpha-eleostearate = (9Z,11E,13E)-octadeca-9,11,13-trienoate); Vernicia fordii [Dyer 2002]
- a linoleoyl-[glycerolipid] + 2 ferrocytochrome b5 + O2 + 2 H+ -> an alpha-eleostearoyl-[glycerolipid] + 2 ferricytochrome b5 + 2 H2O (the double bond introduced by FADX during fatty acid desaturation is in the trans, rather than cis, configuration); Vernicia fordii [Dyer 2002]
- octadec-9-ynoyl-[glycerolipid] + 2 ferrocytochrome b5 + O2 + 2 H+ -> (13Z)-octadecen-13-en-9-ynoyl-[glycerolipid] + 2 ferricytochrome b5 + 2 H2O; Santalum acuminatum [Okada 2013]
- octadec-9-ynoyl-[glycerolipid] + 2 ferrocytochrome b5 + O2 + 2 H+ -> (13Z)-octadecen-13-en-9-ynoyl-[glycerolipid] + 2 ferricytochrome b5 + 2 H2O (0.7% conversion); Exocarpos cupressiformis [Okada 2013]
- octadec-9-ynoyl-[glycerolipid] + 2 ferrocytochrome b5 + O2 + 2 H+ -> (13Z)-octadecen-13-en-9-ynoyl-[glycerolipid] + 2 ferricytochrome b5 + 2 H2O (0.8% conversion); Exocarpos cupressiformis [Okada 2013]
- octadec-9-ynoyl-[glycerolipid] + 2 ferrocytochrome b5 + O2 + 2 H+ -> (13Z)-octadecen-13-en-9-ynoyl-[glycerolipid] + 2 ferricytochrome b5 + 2 H2O (18.7% conversion); Exocarpos cupressiformis [Okada 2013]

Cofactors:
- cytochrome b5; Vernicia fordii [Dyer 2002]

Function:
- incubation of yeast cells expressing FADX with exogenously supplied palmitoleicacid leads to substantial incorporation of thisfatty acid into yeast cells, accounting for approximately79% of total fatty acids. Oleic acid is reduced to only 3% under these growth conditions; Vernicia fordii [Dyer 2002]
- evolution (tung FADX is grouped with DELTA12 fatty acid desaturases and hydroxylases rather than conjugases, which is consistent with its desaturase activity); Vernicia fordii [Dyer 2002]
- physiological function (FADX converts linoleic acid into alpha-eleostearic acid. in the plant seed oil); Vernicia fordii [Dyer 2002]

Localisation:
- endoplasmic reticulum; Vernicia fordii [Dyer 2002]
- microsome; Exocarpos cupressiformis, Santalum acuminatum [Okada 2013]

Source tissue:
- seed; Punica granatum [Mietkiewska 2014]
- seed (FADX is expressed exclusively in developing tung seeds); Vernicia fordii [Dyer 2002]
- seed (developing seeds); Exocarpos cupressiformis, Santalum acuminatum [Okada 2013]
- seed (expressed exclusively within developing seeds); Vernicia fordii [Dyer 2002]

Variants:
- construction of a series of Momordica charantia FADX-Arabidopsis thaliana FAD2 chimeras: chimera 1 contains Momordica FADX amino acids 1-157 and Arabidopsis FAD2 amino acids 149-383, chimera 2 contains FADX aa 1210 with FAD2 aa 202-383, chimera 3 contains FADX aa 1-252 with FAD2 aa 244-383, chimera 4 contains FADX aa 1-326 with FAD2 aa 317-383, chimera 5 contains FAD2 aa 1-52 with FADX aa 61-399, chimera 6 contains FAD2 aa 1-83 with FADX aa 93-399, chimera 7 contains FAD2 aa 1-116 with FADX aa 126-399, and chimera 8 containsFAD2 aa 1-148 with FADX aa 158-399, mutant product formations, overview. Analysis of a FADX mutant containing six substitutions in which the sequence of helix 2 and first histidine box is converted to that of FAD2; Momordica charantia [Rawat 2012]
- D115E (site-directed mutagenesis, the mutant shows reaction product like the wild-type enzyme, predominantly alpha-eleostearic acid and little punicic acid); Momordica charantia [Rawat 2012]
- G111V (site-directed mutagenesis, the mutant shows reaction product like the wild-type enzyme, predominantly alpha-eleostearic acid and little punicic acid); Momordica charantia [Rawat 2012]
- G111V/D115E (site-directed mutagenesis, the mutant shows reaction product unlike the wild-type enzyme, approximately equal amounts of alpha-eleostearic acidandits isomer, punicic acid); Momordica charantia [Rawat 2012]

Cloning:
- expression in Saccharomyces cerevisiae; Vernicia fordii [Dyer 2002]
- expression in Saccharomyces cerevisiae and somatic embryos of Glycine max; Impatiens balsamina [Cahoon 1999]
- expression in somatic embryos of Glycine max; Momordica charantia [Cahoon 1999]
- gene FADX, combined transgenic expression of Punica granatum conjugase (FADX) under the control of a seed-specific napin promoter and Arabidopsis thaliana FAD2 desaturase, EC 1.14.19.34, in high linoleic acid Arabidopsis thaliana fad3/fae1 mutant, via Agrobacterium tumefaciens cell strain GV3101 transformation, leads to increased accumulation of punicic acid, quantitative RT-PCR enzyme expression analysis. Arabidopsis thaliana seeds overexpressing PgFADX show accumulation of punicic acid up to 9.2% average in tandem lines (6.43% in lines expressing FADX alone), highest content in line NCJ-11 is 11.26%, phenotypes, overview. Overexpression of PgFADX affects the activity of the native Arabidopsis thaliana FAD2 desaturase, the relative AtFAD2 expression level is significantly reduced up to 99%; Punica granatum [Mietkiewska 2014]
- gene FADX, DNA and amino acid sequence determination and analysis, phylogenetic analysis and tree, quantitative real-time PCR enzyme expression analysis, recombinant expression in Saccharomyces cerevisiae strains ole1 and INVSc1 in microsomes. Santalaceae FADX expressed in yeast has no detectable DELTA12 desaturase activity either acting on native fatty acids or when supplied with exogenous substrates but instead shows cis-DELTA13 desaturation activity on stearolic acid; Santalum acuminatum [Okada 2013]
- gene FADX, DNA and amino acid sequence determination and analysis, phylogenetic analysis, functional expression of the enzyme in Saccharomyces cerevisiae strain MMYO11, transient expression of myc-tagged enzyme in Nicotiana tabacum cv. Bright-Yellow 2 suspension-cultured BY-2 cells; Vernicia fordii [Dyer 2002]
- gene FADX, sequence comparisons, recombinant expression of enzyme mutant chimeras in the Arabidopsis thaliana fad3fae1 mutant strain, lacks the activity of both the endoplasmic reticulum omega-3 desaturase (FAD3) and the fatty acid elongation 1 (FAE1)-condensing enzyme, as well as elevated levels of linoleic acid; Momordica charantia [Rawat 2012]
- gene FADX-1A, DNA and amino acid sequence determination and analysis, phylogenetic analysis and tree, quantitative real-time PCR enzyme expression analysis, recombinant expression in Saccharomyces cerevisiae strains ole1 and INVSc1 in microsomes. Santalaceae FADX expressed in yeast has no detectable DELTA12 desaturase activity either acting on native fatty acids or when supplied with exogenous substrates but instead shows cis-DELTA13 desaturation activity on stearolic acid; Exocarpos cupressiformis [Okada 2013]
- gene FADX-1B, DNA and amino acid sequence determination and analysis, phylogenetic analysis and tree, quantitative real-time PCR enzyme expression analysis, recombinant expression in Saccharomyces cerevisiae strains ole1 and INVSc1 in microsomes. Santalaceae FADX expressed in yeast has no detectable DELTA12 desaturase activity either acting on native fatty acids or when supplied with exogenous substrates but instead shows cis-DELTA13 desaturation activity on stearolic acid; Exocarpos cupressiformis [Okada 2013]
- gene FADX-2, DNA and amino acid sequence determination and analysis, phylogenetic analysis and tree, quantitative real-time PCR enzyme expression analysis, recombinant expression in Saccharomyces cerevisiae strains ole1 and INVSc1 in microsomes. Santalaceae FADX expressed in yeast has no detectable DELTA12 desaturase activity either acting on native fatty acids or when supplied with exogenous substrates but instead shows cis-DELTA13 desaturation activity on stearolic acid; Exocarpos cupressiformis [Okada 2013]

Enzyme: EC 1.14.19.33: DELTA12 acyl-lipid conjugase (11E,13E-forming).
Synonyms: DELTA12 desaturase, DELTA12 oleate desaturase, FADX, FADX-1A, FADX-1B, FADX-2, fatty acid DELTA12-conjugase
MetaCyc pathways: alpha-eleostearate biosynthesis
Protein:
- FADX (Q84UB8) (PgFADX; gene FADX); Punica granatum [Mietkiewska 2014]
- FADX (Q9SP61); Momordica charantia [Cahoon 1999]
- FADX (Q9SP61) (gene FADX); Momordica charantia [Rawat 2012]
- FADX (Q9SP62); Impatiens balsamina [Cahoon 1999]
- Q8GZC2; Vernicia fordii [Dyer 2002]
- U5LN76, U5LP51, U5LP87 (U5LN76: FADX-1B; U5LP51: FADX-2; U5LP87: FADX-1A); Exocarpos cupressiformis [Okada 2013]
- U5LRN8; Santalum acuminatum [Okada 2013]
Names used:
- DELTA12 desaturase; Vernicia fordii [Dyer 2002]
- DELTA12 oleate desaturase; Vernicia fordii [Dyer 2002]
- FADX; Vernicia fordii, Momordica charantia, Impatiens balsamina, Santalum acuminatum, Punica granatum [Dyer 2002, Cahoon 1999, Rawat 2012, Okada 2013, Mietkiewska 2014]
- FADX-1A; Exocarpos cupressiformis [Okada 2013]
- FADX-1B; Exocarpos cupressiformis [Okada 2013]
- FADX-2; Exocarpos cupressiformis [Okada 2013]
- fatty acid DELTA12-conjugase (ambiguous); Momordica charantia, Impatiens balsamina [Cahoon 1999]

References:
[Dyer 2002] Dyer, J.M.; Chapital, D.C.; Kuan, J.C.; Mullen, R.T.; Turner, C.; McKeon, T.A.; Pepperman, A.B. Molecular analysis of a bifunctional fatty acid conjugase/desaturase from tung. Implications for the evolution of plant fatty acid diversity (2002), Plant Physiol., 130, 2027-2038.
[Cahoon 1999] Cahoon, E.B.; Carlson, T.J.; Ripp, K.G.; Schweiger, B.J.; Cook, G.A.; Hall, S.E.; Kinney, A.J. Biosynthetic origin of conjugated double bonds: production of fatty acid components of high-value drying oils in transgenic soybean embryos (1999), Proc. Natl. Acad. Sci. USA, 96, 12935-12940.
[Rawat 2012] Rawat, R.; Yu, X.H.; Sweet, M.; Shanklin, J. Conjugated fatty acid synthesis: residues 111 and 115 influence product partitioning of Momordica charantia conjugase (2012), J. Biol. Chem., 287, 16230-16237.
[Okada 2013] Okada, S.; Zhou, X.R.; Damcevski, K.; Gibb, N.; Wood, C.; Hamberg, M.; Haritos, V.S. Diversity of DELTA12 fatty acid desaturases in santalaceae and their role in production of seed oil acetylenic fatty acids (2013), J. Biol. Chem., 288, 32405-32413.
[Mietkiewska 2014] Mietkiewska, E.; Miles, R.; Wickramarathna, A.; Sahibollah, A.F.; Greer, M.S.; Chen, G.; Weselake, R.J. Combined transgenic expression of Punica granatum conjugase (FADX) and FAD2 desaturase in high linoleic acid Arabidopsis thaliana mutant leads to increased accumulation of punicic acid (2014), Planta, 240, 575-583.